# TMPRSS15
Organism: Homo sapiens

Complexes listed under this subunit:
1. TMPRSS15 x4 [PDB; PDB:8ziw, PDB:6zov, PDB:7wqz, PDB:8ziz, PDB:7wr7, PDB:4dgj, PDB:8h3u, PDB:7wqw]